Pathway: glycolysis
Organism: Coturnix japonica (Japanese quail) (Coturnix coturnix japonica)

Class: Carbohydrate degradation

Sub-pathway: pyruvate from D-glyceraldehyde 3-phosphate
Step 1 of 5: Glyceraldehyde-3-phosphate dehydrogenase, gene GAPDH, UniProt Q05025, EC 1.2.1.12, 2.6.99.-
  D-glyceraldehyde 3-phosphate + phosphate + NAD(+) <=> (2R)-3-phospho-glyceroyl phosphate + NADH + H(+) [RHEA:10300]
  S-nitroso-L-cysteinyl-[GAPDH] + L-cysteinyl-[protein] => L-cysteinyl-[GAPDH] + S-nitroso-L-cysteinyl-[protein] [RHEA:66684]
  Location: Cytoplasm, cytosol. Cytoplasm, cytoskeleton. Nucleus
